Compound: (+)TAN-67
KEGG compound C20169

## Properties
* Formula: C23H24N2O
* Exact mass: 344.1889
* Mol weight: 344.45

## Comment
* (-)TAN-67

## Cross-references
* PubChem: 163311912
* ChEBI: 182405
